MNXR171440: 3beta-hydroxysteroid-4beta-carboxylate 3-dehydrogenase (decarboxylating)

Reaction: 3-dehydro-4alpha-methylzymosterol (MNXM1371246) + CO2 (MNXM13) + NADPH (MNXM738702) = NADP(+) (MNXM5) + 4beta-carboxy-4alpha-methyl-5alpha-cholesta-8,24-dien-3beta-ol (MNXM747277)
Mass and charge balanced.
Compounds:
- 3-dehydro-4alpha-methylzymosterol (MNXM1371246; chebi:136486), C28H44O, charge 0, SMILES CC(C)=CCC[C@@H](C)[C@H]1CC[C@H]2C3=C(CC[C@]12C)[C@@]1(C)CCC(=O)[C@@H](C)[C@@H]1CC3
- CO2 (MNXM13; chebi:16526), CO2, charge 0, SMILES O=C=O
- NADPH (MNXM738702; chebi:57783), C21H26N7O17P3, charge -4, SMILES NC(=O)C1=CN([C@@H]2O[C@H](COP(=O)([O-])OP(=O)([O-])OC[C@H]3O[C@@H](N4C=NC5=C4N=CN=C5N)[C@H](OP(=O)([O-])[O-])[C@@H]3O)[C@@H](O)[C@H]2O)C=CC1
- NADP(+) (MNXM5; chebi:58349), C21H25N7O17P3, charge -3, SMILES NC(=O)C1=CC=C[N+]([C@@H]2O[C@H](COP(=O)([O-])OP(=O)([O-])OC[C@H]3O[C@@H](N4C=NC5=C4N=CN=C5N)[C@H](OP(=O)([O-])[O-])[C@@H]3O)[C@@H](O)[C@H]2O)=C1
- 4beta-carboxy-4alpha-methyl-5alpha-cholesta-8,24-dien-3beta-ol (MNXM747277; chebi:143574), C29H45O3, charge -1, SMILES CC(C)=CCC[C@@H](C)[C@H]1CC[C@H]2C3=C(CC[C@]12C)[C@@]1(C)CC[C@H](O)[C@](C)(C(=O)[O-])[C@@H]1CC3
EC numbers: 1.1.1.417 (3beta-hydroxysteroid-4beta-carboxylate 3-dehydrogenase (decarboxylating))

The same reaction in each source database:
- Rhea 60096: 4beta-carboxy-4alpha-methyl-5alpha-cholesta-8,24-dien-3beta-ol + NADP(+) = 3-dehydro-4alpha-methylzymosterol + CO2 + NADPH
